WDR55 (WD repeat domain 55)
Signalling relations curated in SPIKE. Organism: Homo sapiens.

Interacts with: KLHL8 (IP) [PMID 16713569]